Pathway figure: Mammalian target of rapamycin (mTOR) signaling pathway
Paper: Role of mTOR Complexes in Neurogenesis. Francesca LiCausi, et al. Int J Mol Sci. 2018 May;19(5):1544. PMC5983636, F1
Possible Homo sapiens genes, matched automatically to the figure's text: PTEN, PDK1, MTOR, DEPTOR, RICTOR, TSC2, TSC1, RHEB, ULK1

Caption: Overview of the mammalian target of rapamycin (mTOR) signaling pathway. mTOR signaling is activated in several ways, including growth factors, amino acids, and increased cellular energy. Growth factors can activate both mTOR complexes or PI3K and ERK signaling. mTORC2 phosphorylates Akt at S473 to enhance activation. In turn, Akt suppress TSC2, which suppresses Rheb. Additionally, ERK can inhibit TSC2 to promote mTORC1 activation. Phosphorylation of 4E-BPs and S6K1/2 by mTORC1 promote cap-dependent translation.
